# C1b-C1b:N1a+*-*+O1a:N1b-N1b
KEGG reaction class RC01289 (atom-type changes at the reaction centre, the different atoms and the matched atoms)

Substrate-product pairs
  N-(Aminomethyl)urea / N-(Hydroxymethyl)urea

Reactions
  N-(Aminomethyl)urea + H2O <=> N-(Hydroxymethyl)urea + Ammonia (R05172)
